Organism: Homo sapiens
Source: EMBRACE, flag

Members (295):
- A0A0A0MR89, A0A2R8YEY8, A0A6I8PL36, A2M, ACE, ACKR3, ACVR1, ACVR1B, ACVR1C, ACVR2A, ACVR2B, ADAM23, ADCY1, ADCY8, ADCYAP1, ADIPOR2, ADORA1, ADRA2A, ALK, AMFR, APP, ASGR1, ASIC3, ATP1A3, ATRN, AVPR1A, B4DXG7, BCAN, BDNF, BMP7, BMPR1A, BMPR1B, C9J2B6, CACHD1, CALCA, CALCB, CALCR, CCK, CCKAR, CCL28, CCN2, CCN3, CD46, CD79A, CDH10, CDH2, CDON, CFTR, CHRM1, CHRM3
- CHRNA4, CNR1, CNTF, CNTFR, CNTN1, CNTN2, CNTN4, COL11A1, COL2A1, COL4A4, CORT, CRHR1, CUBN, DCC, DCHS1, DDR1, DKK1, DLK2, DLL1, DLL3, DRD2, DRD4, DSCAM, EDA, EDA2R, EDAR, EDIL3, EDNRB, EFNA2, EFNA3, EFNA5, EFNB1, EFNB2, EFNB3, EGF, EPGN, EPHA4, EPHA7, EPHA8, EPHB1, EPHB2, EPHB3, ERBB2, ERBB4, F8, F8WCM8, FARP2, FAT4, FBN1, FGF10
- FGF11, FGF13, FGF17, FGF19, FGF5, FGF9, FGFR1, FGFRL1, FST, FXYD6, FZD1, FZD10, FZD2, FZD3, FZD5, FZD7, FZD8, FZD9, GABBR2, GCG, GDF10, GDF11, GDF5, GFRA1, GFRA4, GIPR, GNAS, GNB3, GPC1, GPC4, GPC5, GPR151, GPR162, GPR37, GPR75, GREM1, GRIN2C, GRIN2D, GRM1, GRM5, H0Y8R2, H3BSR6, HAS2, HCRTR2, HHIP, HSP90AA1, HTR6, IL1RAP, IL31RA, INHA
- INHBA, INHBB, INSR, ITGA3, ITGB8, KCNA3, KCND2, KREMEN1, LAMA1, LAMA5, LAMB3, LDLR, LGR4, LIN7C, LINGO1, LPAR2, LRP11, LRP5, LRRC4, LTBP3, MAGED1, MC4R, MCHR1, MRC2, NDP, NEO1, NLGN1, NLGN2, NMBR, NOTCH1, NOTCH3, NPR2, NPY, NPY2R, NRCAM, NRG3, NRP2, NRSN1, NRXN1, NRXN2, NTF3, NTN1, NTN4, NTNG2, NTRK1, NTRK2, NTRK3, NTSR1, NTSR2, NXPH1
- NXPH2, NXPH3, OGFR, OPRK1, OPRL1, ORAI2, OXTR, PCSK9, PDGFC, PDGFRA, PHEX, PIGF, PLXNA1, PLXNA2, PLXNA3, PLXNA4, PLXNB1, PLXNB2, PLXNC1, PMCH, PNOC, PROKR2, PTCH1, PTCH2, PTH2R, PTPRA, PTPRD, PTPRF, PTPRS, PTPRU, PTPRZ1, RELN, RGMA, RGMB, ROBO3, ROR2, RPH3A, RSPO2, RSPO3, RTN4, RTN4R, RXFP3, RYK, SDC1, SDC3, SEMA3A, SEMA3C, SEMA3D, SEMA3E, SEMA3F
- SEMA4A, SEMA4B, SEMA4C, SEMA4F, SEMA4G, SEMA7A, SERPING1, SFRP1, SHANK1, SHH, SLC17A7, SLC18A2, SLC37A1, SLC45A3, SLIT1, SLIT3, SMO, SORCS3, SORL1, SORT1, SST, SSTR1, SSTR2, SSTR3, TAC1, TACR1, TACR3, TBC1D24, TCTN1, TNC, TRH, TRHR, TSHR, TYRO3, UNC5C, VEGFB, VIPR1, VIPR2, VLDLR, WNT3, WNT3A, WNT4, WNT5A, WNT7A, WNT7B

Category: neuron